# I(KACh) inward rectifier potassium channel complex
Organism: Bos taurus
Complex Portal accession: CPX-3275
Also called: muscarinic potassium channel complex; GIRK1-GIRK4 G protein-coupled atrial inward rectifier potassium channel complex; Kir3.1-Kir3.4 G protein-coupled atrial inward rectifier potassium channel complex

The GIRK1-GIRK4, or I(KACh) potassium channel is a member of the G protein-coupled inward rectifier potassium channels. Inward rectifier potassium channels are characterized by a greater tendency to allow potassium to flow into the cell rather than out of it. I(KACh) is expressed in cardiac muscle, specifically the sinoatrial node and atria. Regulation of I(KACh) via G protein-coupled receptor signaling underlies the control of heart rate. I(KACh) channel couples to the muscarinic M2 and adenosine A1 receptors. Binding of acetylcholine or adenosine to its respective receptor activates I(KACh), which plays a crucial role in regulating the heartbeat.

Properties: The GIRK1-GIRK4, or I(KACh) channel complex is formed by the coassembly of GIRK1 subunits and GIRK4 subunits in what is most likely a heterotetramer with a 1:1 ratio. However, other heteromultimers are also possible. Probably has a typical GIRK channel complex structure, consisting of domains which span the plasma membrane to form a K+ selective pore region, through which K+ flow. Both the N- and C-termini of GIRK channels are located in the cytoplasm. These domains are believed to directly interact with the beta/gamma complex of the G-protein, leading to the activation of I(KACh).

Gene Ontology: G-protein activated inward rectifier potassium channel activity (GO:0015467); I(KACh) inward rectifier potassium channel complex (GO:1990566); potassium ion transmembrane transport (GO:0071805)

Components:
- KCNJ3 (G protein-activated inward rectifier potassium channel 1, UniProt E1BNE9)
- KCNJ5 (G protein-activated inward rectifier potassium channel 4, UniProt F1MYR9)

Ligands: G-protein beta/gamma-subunit complex GO:0031680; K+ (CHEBI:29103)
Evidence: physical interaction evidence used in manual assertion (ECO:0000353); intact:EBI-9973942
References: PMID 9765280, PMID 9478984, PMID 19703462